Reaction: H2O + Aryl dialkyl phosphate <-> Phenol + Dialkyl phosphate (SABIO-RK)
MetaNetX Reaction: MNXR148482

Brevundimonas diminuta: aryldialkylphosphatase (EC 3.1.8.1).
  - Aryl dialkyl phosphate + H2O => Phenol + Dialkyl phosphate; rate law Michaelis-Menten; recombinant; pH 9, 25 °C; Vmax 0.029 s^-1, Km(Aryl dialkyl phosphate) 0.00033 M
Brevundimonas diminuta: aryldialkylphosphatase (EC 3.1.8.1), opd (P0A434). Source: Augmented hydrolysis of diisopropyl fluorophosphate in engineered mutants of phosphotriesterase (PMID 9325279).
  - Aryl dialkyl phosphate + H2O => Phenol + Dialkyl phosphate; cofactor Co2+
  - H2O + Aryl dialkyl phosphate => Phenol + Dialkyl phosphate; cofactor Co2+
  - Aryl dialkyl phosphate + H2O => Dialkyl phosphate + Phenol; cofactor Co2+
  values for wildtype, pH 9.0, 25.0 °C: Km(Aryl dialkyl phosphate) 0.00033 M
  values for mutant F132Y, pH 9.0, 25.0 °C: Km(Aryl dialkyl phosphate) 0.0014 M
  values for mutant F132H, pH 9.0, 25.0 °C: Km(Aryl dialkyl phosphate) 0.00099 M
  values for mutant F306Y, pH 9.0, 25.0 °C: Km(Aryl dialkyl phosphate) 0.0044 M
  values for mutant F306H, pH 9.0, 25.0 °C: Km(Aryl dialkyl phosphate) 0.0025 M
  values for mutant F306K, pH 9.0, 25.0 °C: Km(Aryl dialkyl phosphate) 0.0013 M
  values for mutant F306E, pH 9.0, 25.0 °C: Km(Aryl dialkyl phosphate) 0.00025 M
  values for mutant F132H/F306H, pH 9.0, 25.0 °C: Km(Aryl dialkyl phosphate) 0.0024 M
  values for mutant F132Y/F306Y, pH 9.0, 25.0 °C: Km(Aryl dialkyl phosphate) 0.0021 M
  values for mutant F132Y/F306H, pH 9.0, 25.0 °C: Km(Aryl dialkyl phosphate) 0.0013 M
  values for mutant F132H/F306Y, pH 9.0, 25.0 °C: Km(Aryl dialkyl phosphate) 0.0082 M